Type: protein
Organism: Homo sapiens

Targets:
- [this protein] up-regulates Viral_budding (phenotype) (indirect). PMID 30989108
- [this protein] is a component of ESCRT-III (complex). PMID 26775243

Regulator: CHMP3
Identifier: Q9Y3E7
Protein name: Charged multivesicular body protein 3